Organisms with evidence: not recorded in this copy
Source: MetaCyc
The source copy stores no step order; order and directions below are inferred from shared metabolites.

Steps:
1. L-histidine + 2-oxoglutarate <=> imidazole-pyruvate + L-glutamate (EC 2.6.1.38)
   enzyme: histidine-2-oxoglutarate aminotransferase, gene not recorded; cofactors: pyridoxal 5'-phosphate
   enzyme: histidine-2-oxooglutarate aminotransferase, gene not recorded
2. imidazole-pyruvate + NAD(P)H + H+ <=> imidazole-lactate + NAD(P)+ (EC 1.1.1.111)
   enzyme: imidazol-pyruvate reductase, gene not recorded; inhibited by imidazole-pyruvate, NADPH, (indol-3-yl)pyruvate (uncompetitive)
   enzyme: imidazole-lactate oxidase, gene not recorded

Pathway name: L-histidine degradation IV

Identifier: HISTDEG-PWY
Pathway class: L-histidine Degradation
Expected taxonomic range: Pseudomonadota
